Left side:
- (E)-sinapate [trans-sinapate]: CHEBI:30023; formula C11H11O5, charge -1; SMILES COc1cc(/C=C/C(=O)[O-])cc(OC)c1O
- ATP [ATP(4−)]: CHEBI:30616; formula C10H12N5O13P3, charge -4; SMILES Nc1ncnc2c1ncn2[C@@H]1O[C@H](COP(=O)([O-])OP(=O)([O-])OP(=O)([O-])[O-])[C@@H](O)[C@H]1O
- H(+) [hydron]: CHEBI:15378; formula H, charge 1; SMILES [H+]
Right side:
- (E)-sinapoyl-AMP [trans-sinapoyl-AMP(1−)]: CHEBI:192469; formula C21H23N5O11P, charge -1; SMILES COc1cc(/C=C/C(=O)OP(=O)([O-])OC[C@H]2O[C@@H](n3cnc4c(N)ncnc43)[C@H](O)[C@@H]2O)cc(OC)c1O
- diphosphate [diphosphate(3−)]: CHEBI:33019; formula HO7P2, charge -3; SMILES O=P([O-])([O-])OP(=O)([O-])O
Reaction SMILES (left to right): COC1=CC(/C=C/C(=O)[O-])=CC(OC)=C1O.NC1=NC=NC2=C1N=CN2[C@@H]1O[C@H](COP(=O)([O-])OP(=O)([O-])OP(=O)([O-])[O-])[C@@H](O)[C@H]1O.[H+]>>COC1=CC(/C=C/C(=O)OP(=O)([O-])OC[C@H]2O[C@@H](N3C=NC4=C3N=CN=C4N)[C@H](O)[C@@H]2O)=CC(OC)=C1O.O=P([O-])([O-])OP(=O)([O-])O
Status: approved, chemically balanced.

Enzymes curated in Swiss-Prot (2 proteins, 2 organisms):
- Arabidopsis thaliana (Mouse-ear cress): 4CL4, 4-coumarate--CoA ligase 4 (Q9LU36; physiological direction left-to-right; curator inference; PMID:14769935)
- Oryza sativa subsp. japonica (Rice): 4CL5, 4-coumarate--CoA ligase 5 (Q6ZAC1; physiological direction left-to-right; curator inference; PMID:21807887)

Literature: PMID:21807887, PMID:14769935

These participants make up RHEA:72603: (E)-sinapate + ATP + H(+) = (E)-sinapoyl-AMP + diphosphate
Comment: RHEA:72603 part of RHEA:72587
Specific form of: a carboxylate + ATP + H(+) = an acyl-AMP + diphosphate (RHEA:56896)
